Poxvirus-CRMA inhibition of cGAS-STING signaling (Human-Poxvirus)
Organism: Homo sapiens, Cowpox virus (Brighton Red)
Type: Gene Ontology causal activity model

Steps, upstream to downstream:
1. protein sequestering activity, enabled by OPG199 [direct assay: PMID 28874755]
   input: TBK1 [PMID 28874755]
   occurs in: cytoplasm [PMID 28874755]
   part of: symbiont-mediated suppression of host cytoplasmic pattern recognition receptor signaling pathway via inhibition of TBK1 activity [PMID 28874755]
   directly negatively regulates (-) step 2 (TBK1 protein serine/threonine kinase activity) [direct assay: PMID 28874755]

2. protein serine/threonine kinase activity, enabled by TBK1 [direct assay: PMID 25636800]
   input: STING1 [PMID 25636800]
   occurs in: cytoplasm [PMID 21813773]
   part of: positive regulation of type I interferon production [PMID 25636800]
   directly positively regulates (+) step 3 (STING1 signaling adaptor activity) [direct assay: PMID 25636800]

3. signaling adaptor activity, enabled by STING1 [direct assay: PMID 25636800]
   input: TBK1 [PMID 25636800]; IRF3 [PMID 25636800]
   occurs in: endoplasmic reticulum-Golgi intermediate compartment membrane [PMID 32690950]
   part of: positive regulation of type I interferon production [PMID 25636800]
   directly positively regulates (+) step 4 (TBK1 protein serine/threonine kinase activity) [direct assay: PMID 25636800]

4. protein serine/threonine kinase activity, enabled by TBK1 [direct assay: PMID 14703513]
   input: IRF3 [PMID 14703513]
   occurs in: cytoplasm [PMID 21813773]
   part of: positive regulation of type I interferon production [PMID 14703513]
   directly positively regulates (+) step 5 (IRF3 DNA-binding transcription activator activity) [direct assay: PMID 14703513]

5. DNA-binding transcription activator activity, enabled by IRF3 [direct assay: PMID 8524823]
   input: IFNB1 [PMID 9446577]
   occurs in: nucleus [PMID 25636800]
   part of: positive regulation of type I interferon production [PMID 18636090]

Gene products: IFNB1, IRF3, OPG199, STING1, TBK1